Ortholog: tristetraprolin
KEGG ortholog K15308
Symbol: TTP

Pathways:
- Human T-cell leukemia virus 1 infection (map05166)
- Kaposi sarcoma-associated herpesvirus infection (map05167)

Functional classification:
- KEGG Orthology (KO) > Brite Hierarchies > Protein families: genetic information processing > Messenger RNA biogenesis
- Messenger RNA biogenesis > Eukaryotic type > mRNA surveillance and transport factors > mRNA cycle factors > Common to processing body (P body) and stress granule

Genes in model organisms:
- Homo sapiens (human): ZFP36
- Mus musculus (house mouse): Zfp36
- Drosophila melanogaster (fruit fly): Tis11
- Rattus norvegicus (rat): Zfp36

References:
- Sandler H et al. Not1 mediates recruitment of the deadenylase Caf1 to mRNAs targeted for degradation by tristetraprolin. Nucleic Acids Res 39:4373-86 (2011) doi:10.1093/nar/gkr011
- Taylor GA et al. The human TTP protein: sequence, alignment with related proteins, and chromosomal localization of the mouse and human genes. Nucleic Acids Res 19:3454 (1991) PMID:2062660
